Organism: Homo sapiens

Receptors in cell-cell communication lists:
- RXRA (Retinoic acid receptor RXR-alpha): listed by CellTalkDB, LIANA consensus, LRdb, OmniPath ligrecextra; PMID 32196115

Ligand: FABP5
Protein name: Fatty acid-binding protein 5